EC 4.3.1.20: erythro-3-hydroxy-L-aspartate ammonia-lyase (BRENDA)
Reaction: erythro-3-hydroxy-L-aspartate = oxaloacetate + NH3
Class: Lyases > Carbon-nitrogen lyases > Ammonia-lyases
Synonyms: Dehydratase, 3-hydroxyaspartate, 3-Hydroxyaspartate dehydratase, Erythro-beta-hydroxyaspartate dehydratase, Erythro-3-hydroxyaspartate hydro-lyase (deaminating), Hydroxyaspartate dehydratase, EC 4.2.1.38
MetaCyc pathways: glycolate and glyoxylate degradation III

Protein:
- Paracoccus denitrificans, Sus scrofa [Gibbs 1965, Porter 1987]
- ATCC 8944; Paracoccus denitrificans [Gibbs 1970]

Natural substrates and products:
- hydroxyaspartate dehydratase and aconitase activities reside on the same protein and at a common active site; Sus scrofa [Porter 1987]
- Erythro-3-hydroxyaspartate -> ? (beta-hydroxyaspartate pathway); Paracoccus denitrificans [Gibbs 1965]
- Erythro-3-hydroxyaspartate -> ? (glycine-glycolate metabolism); Paracoccus denitrificans [Gibbs 1970]

Substrates and products:
- enzyme does not use threo-DL-beta-hydroxyaspartate, erythro and threo-DL-beta-hydroxy-beta methylaspartate, allo D-isomers of serine, threonine and allothreonine, D and L-aspartate, and isomers of tartrate; Paracoccus denitrificans [Gibbs 1965]
- Erythro-DL-beta-hydroxyaspartate -> Oxaloacetate + NH3; Paracoccus denitrificans [Gibbs 1970]
- Erythro-DL-beta-hydroxyaspartate -> Oxaloacetate + NH3 (irreversible, enzyme is highly substrate specific using only the L-isomer); Paracoccus denitrificans [Gibbs 1965]
- erythro-L-beta-hydroxyaspartate -> oxaloacetate + NH3; Paracoccus denitrificans [Gibbs 1965, Gibbs 1970]

Cofactors:
- pyridoxal 5'-phosphate (activates); Paracoccus denitrificans [Gibbs 1965]
- pyridoxal 5'-phosphate (required for activity); Paracoccus denitrificans [Gibbs 1970]

Metals and ions:
- Ca2+ (required for activity); Paracoccus denitrificans [Gibbs 1970]
- Ca2+ (restores activity after EDTA treatment); Paracoccus denitrificans [Gibbs 1965]
- Mg2+ (required for activity); Paracoccus denitrificans [Gibbs 1970]
- Mg2+ (restores activity after EDTA treatment); Paracoccus denitrificans [Gibbs 1965]
- Mn2+ (restores activity after EDTA treatment); Paracoccus denitrificans [Gibbs 1965]

Inhibitors (-):
- 4-Pyridinecarboxylic acid; Paracoccus denitrificans [Gibbs 1965]
- EDTA; Paracoccus denitrificans [Gibbs 1970]
- EDTA (0.1 mM almost complete inhibition, activity restored by divalent cations); Paracoccus denitrificans [Gibbs 1965]
- hydroxylamine; Paracoccus denitrificans [Gibbs 1965, Gibbs 1970]
- Maleate (competitive); Paracoccus denitrificans [Gibbs 1965, Gibbs 1970]
- p-chloromercuribenzoate; Paracoccus denitrificans [Gibbs 1970]
- p-chloromercuribenzoate (GSH protects); Paracoccus denitrificans [Gibbs 1965]
- Semicarbazide; Paracoccus denitrificans [Gibbs 1965]

KM:
- Km-value varied with pH, optimum at pH 7.8; Paracoccus denitrificans [Gibbs 1965]
- 0.43 mM for erythro-L-beta-hydroxyaspartate; Paracoccus denitrificans [Gibbs 1965, Gibbs 1970]

Specific activity:
- 7.15 µmol/min/mg; Paracoccus denitrificans [Gibbs 1965, Gibbs 1970]

Source tissue:
- heart; Sus scrofa [Porter 1987]

pH optimum:
- 9.5; Paracoccus denitrificans [Gibbs 1965, Gibbs 1970]

pH range:
- 5-9; Paracoccus denitrificans [Gibbs 1965]

pH stability:
- 6-10 (rapid loss of activity below pH 6 and above pH 10); Paracoccus denitrificans [Gibbs 1965]
- 7.5-9.5 (most stable); Paracoccus denitrificans [Gibbs 1965]

Storage:
- -15°C, with 0.01M Tris-HCl buffer, pH 8, 1 mM MgCl2 and 0.01 mM pyridoxal 5'-phosphate, 50% loss of activity in 60 days; Paracoccus denitrificans [Gibbs 1965, Gibbs 1970]
- 2°C, with 0.01M Tris-HCl buffer, pH 8, 1 mM MgCl2 and 0.01 mM pyridoxal 5'-phosphate, 50% loss of activity in 10 days; Paracoccus denitrificans [Gibbs 1965, Gibbs 1970]

Purification:
- partial; Paracoccus denitrificans [Gibbs 1965, Gibbs 1970]

References:
[Gibbs 1965] Gibbs, R.G.; Morris, J.G. Purification and properties of erythro-beta-hydroxyaspartate dehydratase from Micrococcus denitrificans (1965), Biochem. J., 97, 547-554.
[Gibbs 1970] Gibbs, R.G.; Morris, J.G. Glycine-Glyoxylate metabolism: beta-hydroxyaspartate pathway (Micrococcus denitrificans) (1970), Methods Enzymol., 17A, 981-992.
[Porter 1987] Porter, D.J.T.; Alston, T.A.; Bright, H.J. CO2 adducts as reactive analogues of carboxylate substrates for aconitase and other enzymes of carbohydrate metabolism (1987), J. Biol. Chem., 262, 6552-6563.